adenosine 3',5'-bismonophosphate (Saccharomyces cerevisiae): relations recorded in KEGG
These relations were computed from reaction records, so a cited paper may support only one of the underlying steps.

adenosine 3',5'-bismonophosphate is produced from apo-[acyl-carrier protein]; coenzyme A.